neoxanthin biosynthesis

Source: MetaCyc pathway diagram

Processes:
1. violaxanthin => trans-neoxanthin
   catalysed by: neoxanthin synthase
2. trans-neoxanthin => 9'-cis-neoxanthin

Identifier: PWY-6809
